Dental Mesenchymal Pulp Stem Cells Drug Metabolism (SMP0129950)

Organism: Homo sapiens
Category: Metabolite Pathway / Metabolic

Compounds and other labels in the diagram
Amino acids; Protein